Curated chemical-gene interactions, Comparative Toxicogenomics Database
Organism: Homo sapiens

The compound results in decreased expression of protein:
- BCL2 (PMID 17224139)

The compound analog results in decreased activity of protein:
- HSD17B1 (PMID 18950679)

The compound analog results in increased activity of protein:
- NR1H4 (PMID 21256005)

The compound results in increased expression of protein:
- TP53 (PMID 17224139)

Interactions in context:
- AKR1B1 protein results in increased reduction of and affects the activity of the compound (PMID 21910479)
- AKR1B10 protein results in increased reduction of and affects the activity of the compound (PMID 21910479)
- AKR1C2 protein results in increased reduction of and affects the activity of the compound (PMID 21910479)
- AKR1C3 protein results in increased reduction of and affects the activity of the compound (PMID 21910479)
- AKR7A2 protein results in increased reduction of and affects the activity of the compound (PMID 21910479)
- AKR7A3 protein results in increased reduction of and affects the activity of the compound (PMID 21910479)
- [CBR1 protein co-treated with NADP] results in increased reduction of and affects the activity of the compound (PMID 21910479)
- [CBR2 protein co-treated with NADP] results in increased reduction of and affects the activity of the compound (PMID 21910479)
- the compound analog promotes the reaction [NCOA1 protein binds to NR1H4 protein] (PMID 21256005)
- [NQO1 protein co-treated with NADP] results in increased reduction of and affects the activity of the compound (PMID 21910479)
- the compound analog binds to and results in increased activity of S1PR1 protein (PMID 22153936)

Compound: Naphthalenes (MeSH D009281)
